Ash1l (MGI:MGI:2183158)
GO-CAM causal activity model. Organism: Mus musculus.

Annotated activities:
- Ash1l has histone H3K4 methyltransferase activity; input Tnfaip3; positively regulates (+) molecular_function [direct assay, mutant phenotype: PMID 24012418]
- Ash1l acts causally upstream of or within tarsal gland development [mutant phenotype: PMID 26333994]
- Ash1l acts causally upstream of or within uterine gland development [mutant phenotype: PMID 26333994]
- Ash1l acts causally upstream of or within sebaceous gland development [mutant phenotype: PMID 26333994]
- Ash1l acts causally upstream of or within interleukin-6 production (occurs in macrophage) [genetic interaction: PMID 24012418]
- Ash1l acts causally upstream of or within skeletal system development [mutant phenotype: PMID 26333994]
- Ash1l acts causally upstream of or within flagellated sperm motility [mutant phenotype: PMID 26333994]
- Ash1l acts causally upstream of or within post-embryonic development [mutant phenotype: PMID 26333994]
- Ash1l acts causally upstream of or within negative regulation of MAPK cascade [mutant phenotype: PMID 24012418]
- Tnfaip3 has no recorded molecular function [genetic interaction: PMID 24012418]
- Ash1l acts causally upstream of or within decidualization [mutant phenotype: PMID 26333994]
- Ash1l acts causally upstream of or within negative regulation of inflammatory response [genetic interaction: PMID 24012418]
- Ash1l acts causally upstream of or within negative regulation of acute inflammatory response [mutant phenotype: PMID 24012418]
- Ash1l acts causally upstream of or within positive regulation of transcription by RNA polymerase II (occurs in macrophage) [direct assay: PMID 24012418]
- Ash1l acts causally upstream of or within regulation of gene expression [mutant phenotype: PMID 26333994]
- Ash1l acts causally upstream of or within single fertilization [mutant phenotype: PMID 26333994]
- Ash1l acts causally upstream of or within uterus morphogenesis [mutant phenotype: PMID 26333994]